Pathway figure: Nrf2 signaling pathway in RCC
Paper: Nrf2 Signaling in Renal Cell Carcinoma: A Potential Candidate for the Development of Novel Therapeutic Strategies. Valentina Schiavoni, et al. Int J Mol Sci. 2024 Dec;25(24). PMC11675435, F3
Candidate Homo sapiens genes, from OCR of the figure and alias matching: VHL, PRCC, HIF1A, CDKN2A, SETD2, TFE3, KEAP1

Caption: Nrf2 signaling pathway in RCC. RCC: renal cell carcinoma; ccRCC: clear cell renal cell carcinoma; pRCC: papillary renal cell carcinoma; HLRCC: hereditary leiomyomatosis and renal cell carcinoma; CIMP-RCC: CpG Island Methylator Phenotype-RCC; VHL: von Hippel–Lindau; HIF: hypoxia-inducible factor; VEGF: vascular endothelial growth factor; TGFβ: transforming growth factor; CDKN2A: cyclin-dependent kinase inhibitor 2A; SETD2: histone lysine methyltransferase; TFE3: transcription factor E3; FH: fumarate hydratase
